Pathway figure: High osmolarity results in a metabolic shift away from glycolysis
Paper: High Osmolarity Extends Life Span in Saccharomyces cerevisiae by a Mechanism Related to Calorie Restriction. Matt Kaeberlein, et al. Mol Cell Biol. 2002 Nov;22(22):8056-8066. PMC134739, F1

Caption: High osmolarity results in a metabolic shift away from glycolysis. Activation of the HOG response pathway results in biosynthesis of trehalose and glycerol from glycolytic intermediates. Glu, glucose; P, phosphate; Tre, trehalose; G3P, glyceraldehyde-3-phosphate; DHAP, dihydroxyacetone-3-phosphate; Gly, glycerol; EtOH, ethanol. The proteins shown are transcriptionally activated by Hog1p.
